ETV6 (ets variant 6)
Signalling relations curated in SPIKE. Organism: Homo sapiens.

Member of: ETS TFs (family)
Upstream: MYC inhibits (-) ETV6 by transcription regulation. MYC putative target genes [Zeller 2006, PMID 17093053]
Interacts with: HDAC9 [PMID 12590135]; HDAC7 (IP) [PMID 12590135]; UBE2I (IP) [PMID 16713569]